Noncanonical NFKB signalling
Negative regulation of NF-κB and its involvement in rheumatoid arthritis. Geert van Loo, et al. Arthritis Res Ther. 2011;13(3):221-221. PMC3218875, F2

Noncanonical NF-κB signalling. CD40 and RANK can activate the noncanonical NF-κB pathway that is dependent on NF-κB inducing kinase (NIK) expression levels. In unstimulated cells NIK forms a cytosolic complex with the ubiquitin ligases TRAF2, TRAF3 and cIAP1/2, which facilitates the K48-linked polyubiquitination and proteasomal degradation of NIK, keeping NIK levels low. Upon ligand binding, TRAF3 is recruited to the receptor, where TRAF2 directs nondegradative K63-linked polyubiquitination of cIAP1/2, resulting in their activation. Subsequently cIAP1/2 directs its K48-linked polyubiquitination to TRAF3, rather than NIK. As a result, TRAF3 is degraded and NIK is stabilised, resulting in increased NIK levels in the cell. NIK then phosphorylates and activates IKK1, which mediates NF-κB p100 phosphorylation. This is followed by K48-linked polyubiquitination and partial proteasomal degradation of p100 to p52, which forms a heterodimer with RelB to activate transcription. Next to TRAF3, TRAF1 has also been identified as a negative regulator of this pathway, most probably by competing with other TNF receptor-associated factors. cIAP, cellular inhibitor of apoptosis; IKK, IκB kinase; NF, nuclear factor; RANK, receptor activator of NF-κB; TRAF, TNF receptor-associated factor; TNF, tumour necrosis factor.

Possible Homo sapiens genes, matched automatically to the figure's text: CD40, LTBR, TRAF1, TRAF2, TRAF3, RELB
Possible Mus musculus genes, matched automatically to the figure's text: Cd40, Ltbr, Traf1, Traf2, Traf3, Relb
